# probable permease of ABC branched-chain amino acid transporter (PA4911)

Organism: Pseudomonas aeruginosa PAO1
Location: Cytoplasmic Membrane
General function: transport
Specific function: transporter activity

## Gene Ontology
Component: membrane
Function: transporter activity
Process: transport